Reflex, Abnormal
Organism: Homo sapiens
Source: DisGeNet, disease

Members (5):
1. ABAT, ATXN7, CHRNB2, PMP22, TTPA